WDR35
Organism: Homo sapiens

Complexes listed under this subunit:
- TULP3, WDR19, IFT140, IFT122, WDR35 [PDB; PDB:8fh3]